iSFxv_1172: Folate Metabolism
Organism: Shigella flexneri 2002017
9 reactions and 10 genes.

reaction | equation | compartment | EC | gene rule | PMID
Glycolaldehyde dehydrogenase | Glycolaldehyde + H2O + NAD+ → Glycolate + 2 H+ + NADH | cytosol | 1.2.1.21 | aldA | -
Aminomethyltransferase | 5-Formyltetrahydrofolate + H+ → H2O + 5,10-Methenyltetrahydrofolate | cytosol | 2.1.2.10 | ygfA | -
Methenyltetrahydrofolate cyclohydrolase | H2O + 5,10-Methenyltetrahydrofolate ⇌ 10-Formyltetrahydrofolate + H+ | cytosol | 3.5.4.9, 1.5.1.15 | folD | -
Formyltetrahydrofolate deformylase | 10-Formyltetrahydrofolate + H2O → Formate + H+ + 5,6,7,8-Tetrahydrofolate | cytosol | 3.5.1.10 | purU | -
Formate-tetrahydrofolate ligase | ATP + Formate + 5,6,7,8-Tetrahydrofolate → 10-Formyltetrahydrofolate + ADP + Phosphate | cytosol | 6.3.4.3 | - | -
Glycine Cleavage System | Glycine + NAD+ + 5,6,7,8-Tetrahydrofolate → CO2 + 5,10-Methylenetetrahydrofolate + NADH + Ammonium | cytosol | 1.4.4.2, 1.8.1.4, 2.1.2.10 | gcvH and gcvP and gcvT and lpd | -
Methylenetetrahydrofolate dehydrogenase (NADP) | 5,10-Methylenetetrahydrofolate + NADP+ ⇌ 5,10-Methenyltetrahydrofolate + NADPH | cytosol | 1.5.1.5 | folD | -
Tetrahydrofolate aminomethyltransferase | H2O + 5,10-Methenyltetrahydrofolate → 5-Formyltetrahydrofolate + H+ | cytosol | 2.1.2.10 | glyA | -
5,10-methylenetetrahydrofolate reductase (NADH) | 2 H+ + 5,10-Methylenetetrahydrofolate + NADH → 5-Methyltetrahydrofolate + NAD+ | cytosol | 1.5.1.20 | metF | -